Pyridoxal 5'-phosphate salvage in Yersinia enterocolitica serotype O:8 / biotype 1B (strain NCTC 13174 / 8081)

Class: Cofactor metabolism

Sub-pathway: pyridoxal 5'-phosphate from pyridoxamine 5'-phosphate
Step 1 of 1: Pyridoxine/pyridoxamine 5'-phosphate oxidase, gene pdxH (YE2140), UniProt A1JNV9, EC 1.4.3.5
  pyridoxamine 5'-phosphate + O2 + H2O = pyridoxal 5'-phosphate + H2O2 + NH4(+) [RHEA:15817]
  pyridoxine 5'-phosphate + O2 = pyridoxal 5'-phosphate + H2O2 [RHEA:15149]
  Cofactors: FMN
  Function: Catalyzes the oxidation of either pyridoxine 5'-phosphate (PNP) or pyridoxamine 5'-phosphate (PMP) into pyridoxal 5'-phosphate (PLP).
  Evidence for the pathway: by sequence model

Sub-pathway: pyridoxal 5'-phosphate from pyridoxine 5'-phosphate
Step 1 of 1: Pyridoxine/pyridoxamine 5'-phosphate oxidase, gene pdxH (YE2140), UniProt A1JNV9, EC 1.4.3.5
  pyridoxamine 5'-phosphate + O2 + H2O = pyridoxal 5'-phosphate + H2O2 + NH4(+) [RHEA:15817]
  pyridoxine 5'-phosphate + O2 = pyridoxal 5'-phosphate + H2O2 [RHEA:15149]
  Cofactors: FMN
  Evidence for the pathway: by sequence model
